1-deoxy-D-xylulose 5-phosphate biosynthesis in Shigella dysenteriae serotype 1 (strain Sd197)

Class: Metabolic intermediate biosynthesis

Sub-pathway: 1-deoxy-D-xylulose 5-phosphate from D-glyceraldehyde 3-phosphate and pyruvate
Step 1 of 1: 1-deoxy-D-xylulose-5-phosphate synthase, gene dxs (SDY_0310), UniProt Q32JH8, EC 2.2.1.7
  D-glyceraldehyde 3-phosphate + pyruvate + H(+) = 1-deoxy-D-xylulose 5-phosphate + CO2 [RHEA:12605]
  Cofactors: Mg(2+), thiamine diphosphate
  Evidence for the pathway: by sequence model
